Glycan: (Man)3 (P)1
KEGG glycan G08671

## Properties
  Mass: 584.4
  Composition: (Man)3 (P)1

## Cross-references
  CCSD
  GlyTouCan: G83284WB
  JCGGDB: JCGG-STR014169
